Phosphatidylglycerol ditetradecanoyl (cpd15536) in ModelSEED biochemistry

formula C34H66O10P, charge -1, mass 665.0

BiGG pg140

Formed in:
- ATP + Myristic acid + 2-Acyl-sn-glycero-3-phosphoglycerol tetradecanoyl <=> PPi + AMP + Phosphatidylglycerol ditetradecanoyl (rxn07961, EC 2.3.1.40)
- H2O + cardiolipin tetratetradecanoyl <=> 1,2-ditetradecanoyl-sn-glycerol 3-phosphate + Phosphatidylglycerol ditetradecanoyl (rxn08220)
- H2O [inside] + ATP [inside] + Phosphatidylglycerol ditetradecanoyl [inside] => ADP [inside] + Phosphate [inside] + H+ [inside] + Phosphatidylglycerol ditetradecanoyl [outside] (rxn09086)
- H2O + Phosphatidylglycerophosphate ditetradecanoyl <=> Phosphate + H+ + Phosphatidylglycerol ditetradecanoyl (rxn09102, EC 3.1.3.27)
Consumed in:
- 2 Phosphatidylglycerol ditetradecanoyl <=> Glycerol + cardiolipin tetratetradecanoyl (rxn08227)
- 2-Acyl-sn-glycero-3-phosphoethanolamine tetradecanoyl + Phosphatidylglycerol ditetradecanoyl <=> Glycerophosphoethanolamine + acyl phosphatidylglycerol tetradecanoyl (rxn08825)
- 2-Acyl-sn-glycero-3-phosphoglycerol tetradecanoyl + Phosphatidylglycerol ditetradecanoyl <=> Glycerophosphoglycerol + acyl phosphatidylglycerol tetradecanoyl (rxn08832)
- H2O + Phosphatidylglycerol ditetradecanoyl <=> H+ + Myristic acid + 2-Acyl-sn-glycero-3-phosphoglycerol tetradecanoyl (rxn09138, EC 3.1.1.32)
- H2O + Phosphatidylglycerol ditetradecanoyl <=> H+ + Myristic acid + 1-Acyl-sn-glycero-3-phosphoglycerol tetradecanoyl (rxn09159, EC 3.1.1.4)
- 0.01816 phosphatidylethanolamine ditetradecanoyl + 0.07327 phosphatidylethanolamine dihexadecanoyl + 0.02483 phosphatidylethanolamine dioctadecanoyl + 0.005699 Phosphatidylglycerol ditetradecanoyl + 0.02308 Phosphatidylglycerol dihexadecanoyl + 0.007846 Phosphatidylglycerol dioctadecanoyl + 0.05369 Diisoheptadecanoylphosphatidylethanolamine + 0.1262 Dianteisoheptadecanoylphosphatidylethanolamine + 0.008684 Diisotetradecanoylphosphatidylethanolamine + 0.1459 Diisopentadecanoylphosphatidylethanolamine + 0.2473 Dianteisopentadecanoylphosphatidylethanolamine + 0.0341 Diisohexadecanoylphosphatidylethanolamine + 0.008709 Triglucosyl-1,2 dipalmitoylglycerol + 0.002095 Triglucosyl-1,2 dimyristoylglycerol + 0.003029 Triglucosyl-1,2 distearoylglycerol + 0.006468 Triglucosyl-1,2 diisoheptadecanoylglycerol + 0.0152 Triglucosyl-1,2 dianteisoheptadecanoylglycerol + 0.001002 Triglucosyl-1,2 diisotetradecanoylglycerol + 0.0171 Triglucosyl-1,2 diisopentadecanoylglycerol + 0.02897 Triglucosyl-1,2 dianteisopentadecanoylglycerol + 0.004053 Triglucosyl-1,2 diisohexadecanoylglycerol + 0.01694 Diisoheptadecanoylphosphatidylglycerol + 0.03982 Dianteisoheptadecanoylphosphatidylglycerol + 0.002726 Diisotetradecanoylphosphatidylglycerol + 0.04589 Diisopentadecanoylphosphatidylglycerol + 0.07776 Dianteisopentadecanoylphosphatidylglycerol + 0.01074 Diisohexadecanoylphosphatidylglycerol + 0.01447 Diglucosyl-1,2 dipalmitoylglycerol + 0.003517 Diglucosyl-1,2 dimyristoylglycerol + 0.004989 Diglucosyl-1,2 distearoylglycerol + 0.0107 Diglucosyl-1,2 diisoheptadecanoylglycerol + 0.02515 Diglucosyl-1,2 dianteisoheptadecanoylglycerol + 0.001682 Diglucosyl-1,2 diisotetradecanoylglycerol + 0.02855 Diglucosyl-1,2 diisopentadecanoylglycerol + 0.04838 Diglucosyl-1,2 dianteisopentadecanoylglycerol + 0.006735 Diglucosyl-1,2 diisohexadecanoylglycerol + 0.01119 Monoglucosyl-1,2 dipalmitoylglycerol + 0.00276 Monoglucosyl-1,2 dimyristoylglycerol + 0.003807 Monoglucosyl-1,2 distearoylglycerol + 0.008216 Monoglucosyl-1,2 diisoheptadecanoylglycerol + 0.01931 Monoglucosyl-1,2 dianteisoheptadecanoylglycerol + 0.00132 Monoglucosyl-1,2 diisotetradecanoylglycerol + 0.02224 Monoglucosyl-1,2 diisopentadecanoylglycerol + 0.03768 Monoglucosyl-1,2 dianteisopentadecanoylglycerol + 0.005208 Monoglucosyl-1,2 diisohexadecanoylglycerol + 0.002845 Palmitoyllysylphophatidylglycerol + 0.0006934 Myristoyllysylphophatidylglycerol + 0.0009777 Stearoyllysylphophatidylglycerol + 0.0021 Isoheptadecanoyllysylphophatidylglycerol + 0.004935 Anteisoheptadecanoyllysylphophatidylglycerol + 0.0003316 Isotetradecanoyllysylphophatidylglycerol + 0.005621 Isopentadecanoyllysylphophatidylglycerol + 0.009523 Anteisopentadecanoyllysylphophatidylglycerol + 0.001324 Isohexadecanoyllysylphophatidylglycerol + 0.0005977 Palmitoylcardiolipin (B. subtilis) + 0.0001484 Myristoylcardiolipin (B. subtilis) + 0.0002022 Stearoylcardiolipin (B. subtilis) + 0.0004375 Isoheptadecanoylcardiolipin (B. subtilis) + 0.001028 Anteisoheptadecanoylcardiolipin (B. subtilis) + 0.001192 Isopentadecanoylcardiolipin (B. subtilis) + 0.002019 Anteisopentadecanoylcardiolipin (B. subtilis) + 0.0002781 Isohexadecanoylcardiolipin (B. subtilis) <=> Lipid composition of B. subtilis (rxn10201)
- ATP + L-Lysine + Phosphatidylglycerol ditetradecanoyl <=> PPi + AMP + Myristoyllysylphophatidylglycerol (rxn10326)
- 2 Phosphatidylglycerol ditetradecanoyl <=> Glycerol + Myristoylcardiolipin (B. subtilis) (rxn10335)
- 6.06e-05 phosphatidylethanolamine ditetradecanoyl + 5.57e-05 phosphatidylethanolamine dihexadecanoyl + 5.15e-05 phosphatidylethanolamine dioctadecanoyl + 5.78e-05 Phosphatidylglycerol ditetradecanoyl + 5.33e-05 Phosphatidylglycerol dihexadecanoyl + 4.95e-05 Phosphatidylglycerol dioctadecanoyl + 5.35e-05 Diisoheptadecanoylphosphatidylethanolamine + 5.35e-05 Dianteisoheptadecanoylphosphatidylethanolamine + 6.06e-05 Diisotetradecanoylphosphatidylethanolamine + 5.8e-05 Diisopentadecanoylphosphatidylethanolamine + 5.8e-05 Dianteisopentadecanoylphosphatidylethanolamine + 5.57e-05 Diisohexadecanoylphosphatidylethanolamine + 5.14e-05 Diisoheptadecanoylphosphatidylglycerol + 5.14e-05 Dianteisoheptadecanoylphosphatidylglycerol + 5.78e-05 Diisotetradecanoylphosphatidylglycerol + 5.55e-05 Diisopentadecanoylphosphatidylglycerol + 5.55e-05 Dianteisopentadecanoylphosphatidylglycerol + 5.33e-05 Diisohexadecanoylphosphatidylglycerol + 2.85e-05 Palmitoylcardiolipin (B. subtilis) + 3.11e-05 Myristoylcardiolipin (B. subtilis) + 2.63e-05 Stearoylcardiolipin (B. subtilis) + 2.74e-05 Isoheptadecanoylcardiolipin (B. subtilis) + 2.74e-05 Anteisoheptadecanoylcardiolipin (B. subtilis) + 2.97e-05 Isopentadecanoylcardiolipin (B. subtilis) + 2.97e-05 Anteisopentadecanoylcardiolipin (B. subtilis) + 2.85e-05 Isohexadecanoylcardiolipin (B. subtilis) <=> Generic lipid content (rxn11921)
- 0.0005013 Phosphatidylglycerol ditetradecanoyl + 0.0004623 Phosphatidylglycerol dihexadecanoyl + 0.000429 Phosphatidylglycerol dioctadecanoyl <=> Unbranched phosphatidylglycerol (rxn12468)
- 0.0115188 Phosphatidylglycerol ditetradecanoyl + 0.0466491 Phosphatidylglycerol dihexadecanoyl + 0.0158583 Phosphatidylglycerol dioctadecanoyl + 0.0176025 Triglucosyl-1,2 dipalmitoylglycerol + 0.00423439 Triglucosyl-1,2 dimyristoylglycerol + 0.00612218 Triglucosyl-1,2 distearoylglycerol + 0.0130731 Triglucosyl-1,2 diisoheptadecanoylglycerol + 0.0307221 Triglucosyl-1,2 dianteisoheptadecanoylglycerol + 0.00202523 Triglucosyl-1,2 diisotetradecanoylglycerol + 0.0345623 Triglucosyl-1,2 diisopentadecanoylglycerol + 0.0585539 Triglucosyl-1,2 dianteisopentadecanoylglycerol + 0.00819188 Triglucosyl-1,2 diisohexadecanoylglycerol + 0.0342389 Diisoheptadecanoylphosphatidylglycerol + 0.0804838 Dianteisoheptadecanoylphosphatidylglycerol + 0.00550976 Diisotetradecanoylphosphatidylglycerol + 0.0927524 Diisopentadecanoylphosphatidylglycerol + 0.157168 Dianteisopentadecanoylphosphatidylglycerol + 0.0217076 Diisohexadecanoylphosphatidylglycerol + 0.0292466 Diglucosyl-1,2 dipalmitoylglycerol + 0.00710852 Diglucosyl-1,2 dimyristoylglycerol + 0.0100837 Diglucosyl-1,2 distearoylglycerol + 0.0216267 Diglucosyl-1,2 diisoheptadecanoylglycerol + 0.0508329 Diglucosyl-1,2 dianteisoheptadecanoylglycerol + 0.00339964 Diglucosyl-1,2 diisotetradecanoylglycerol + 0.057705 Diglucosyl-1,2 diisopentadecanoylglycerol + 0.0977851 Diglucosyl-1,2 dianteisopentadecanoylglycerol + 0.0136127 Diglucosyl-1,2 diisohexadecanoylglycerol + 0.0226171 Monoglucosyl-1,2 dipalmitoylglycerol + 0.00557848 Monoglucosyl-1,2 dimyristoylglycerol + 0.00769467 Monoglucosyl-1,2 distearoylglycerol + 0.0166061 Monoglucosyl-1,2 diisoheptadecanoylglycerol + 0.0390292 Monoglucosyl-1,2 dianteisoheptadecanoylglycerol + 0.00266797 Monoglucosyl-1,2 diisotetradecanoylglycerol + 0.0449513 Monoglucosyl-1,2 diisopentadecanoylglycerol + 0.0761584 Monoglucosyl-1,2 dianteisopentadecanoylglycerol + 0.0105264 Monoglucosyl-1,2 diisohexadecanoylglycerol + 0.00575028 Palmitoyllysylphophatidylglycerol + 0.00140149 Myristoyllysylphophatidylglycerol + 0.00197612 Stearoyllysylphophatidylglycerol + 0.0042445 Isoheptadecanoyllysylphophatidylglycerol + 0.00997457 Anteisoheptadecanoyllysylphophatidylglycerol + 0.000670226 Isotetradecanoyllysylphophatidylglycerol + 0.0113611 Isopentadecanoyllysylphophatidylglycerol + 0.0192478 Anteisopentadecanoyllysylphophatidylglycerol + 0.00267606 Isohexadecanoyllysylphophatidylglycerol + 0.00120806 Palmitoylcardiolipin (B. subtilis) + 0.000299945 Myristoylcardiolipin (B. subtilis) + 0.000408685 Stearoylcardiolipin (B. subtilis) + 0.00088427 Isoheptadecanoylcardiolipin (B. subtilis) + 0.00207778 Anteisoheptadecanoylcardiolipin (B. subtilis) + 0.00240926 Isopentadecanoylcardiolipin (B. subtilis) + 0.00408078 Anteisopentadecanoylcardiolipin (B. subtilis) + 0.000562093 Isohexadecanoylcardiolipin (B. subtilis) <=> Lipid composition of B. subtilis (rxn13568)